MNXR119024: 12(S)-HPETE hydro-lyase

Reaction: (12S)-hydroperoxy-(5Z,8Z,10E,14Z)-eicosatetraenoate = 12-oxo-(5Z,8Z,10E,14Z)-eicosatetraenoate + H2O
Mass and charge balanced.
EC numbers: 4.2.1.152 (hydroperoxy icosatetraenoate dehydratase)

The same reaction in each source database:
- KEGG R13045 (12(S)-HPETE hydro-lyase): 12(S)-HPETE <=> 12-OxoETE + H2O
- MetaCyc RXN-14942: (12S)-HpETE => 12-oxo-ETE + H2O
- Rhea 37947: (12S)-hydroperoxy-(5Z,8Z,10E,14Z)-eicosatetraenoate = 12-oxo-(5Z,8Z,10E,14Z)-eicosatetraenoate + H2O
- ModelSEED rxn46147: 12(S)-HPETE = H2O + 12-KETE
